PPP1R3C
Type: protein
Organism: Homo sapiens
Identifier: Q9UQK1
Protein name: Protein phosphatase 1 regulatory subunit 3C

Curated causal relations that act on it:
- EPM2A (Laforin) stabilizes PPP1R3C by dephosphorylation.
  Evidence (PMID 19171932; Homo sapiens, HEK-293 cell): We have recently described that the activity of R5/PTG is down-regulated by the laforin-malin complex, composed of a dual specificity phosphatase (laforin) and an E3-ubiquitin ligase (malin). We now demonstrate that phosphorylation of R5/PTG at Ser-8 by AMPK accelerates its laforin/malin-dependent ubiquitination and subsequent proteasomal degradation, which results in a decrease of its glycogenic activity.
- AMPK (complex: PRKAB2, PRKAG1, PRKAA2, PRKAA1, PRKAG3, PRKAG2, PRKAB1) destabilizes PPP1R3C by phosphorylation at Ser33 (MRLCLAHsPPVKSFL).
  Evidence (PMID 19171932; Homo sapiens, HEK-293 cell): We have recently described that the activity of R5/PTG is down-regulated by the laforin-malin complex, composed of a dual specificity phosphatase (laforin) and an E3-ubiquitin ligase (malin). We now demonstrate that phosphorylation of R5/PTG at Ser-8 by AMPK accelerates its laforin/malin-dependent ubiquitination and subsequent proteasomal degradation, which results in a decrease of its glycogenic activity.
  Evidence (PMID 19171932; Cricetulus griseus, CHO cell): AMPK induces the phosphorylation of residues Ser-8 and Ser-268 in R5/PTG. We now demonstrate that phosphorylation of R5/PTG at Ser-8 by AMPK accelerates its laforin/malin-dependent ubiquitination and subsequent proteasomal degradation, which results in a decrease of its glycogenic activity. Thus, our results define a novel role of AMPK in glycogen homeostasis.
- NHLRC1 (E3 ubiquitin-protein ligase NHLRC1) destabilizes PPP1R3C by ubiquitination.
  Evidence (PMID 19171932; Homo sapiens, HEK-293 cell): We have recently described that the activity of R5/PTG is down-regulated by the laforin-malin complex, composed of a dual specificity phosphatase (laforin) and an E3-ubiquitin ligase (malin). We now demonstrate that phosphorylation of R5/PTG at Ser-8 by AMPK accelerates its laforin/malin-dependent ubiquitination and subsequent proteasomal degradation, which results in a decrease of its glycogenic activity.
  Evidence (PMID 18029386; Homo sapiens, HEK-293 cell): Here, we show that the laforin-malin complex downregulates PTG-induced glycogen synthesis in FTO2B hepatoma cells through a mechanism involving ubiquitination and degradation of PTG. We show here that laforin and malin play a crucial role in the regulation of glycogen biosynthesis in FTO2B hepatoma cells. In these cells, the laforin–malin complex counteracts the glycogenic effect of PTG because it promotes its ubiquitination and degradation.